Methylthioinosine
Homo sapiens, Comparative Toxicogenomics Database, MeSH D008778

Interactions in context:
- SLC29A1 mRNA affects the transport of Methylthioinosine (PMID 16859645)
